Curated chemical-gene interactions, Comparative Toxicogenomics Database (part 21 of 37)
Organism: Homo sapiens

- [NOG protein co-treated with the compound co-treated with dorsomorphin co-treated with 4-(5-benzo(1,3)dioxol-5-yl-4-pyridin-2-yl-1H-imidazol-2-yl)benzamide] results in decreased expression of LINC00997 mRNA (PMID 27188386)
- [NOG protein co-treated with the compound co-treated with dorsomorphin co-treated with 4-(5-benzo(1,3)dioxol-5-yl-4-pyridin-2-yl-1H-imidazol-2-yl)benzamide] results in increased expression of LINC01003 mRNA (PMID 27188386)
- [NOG protein co-treated with the compound co-treated with dorsomorphin co-treated with 4-(5-benzo(1,3)dioxol-5-yl-4-pyridin-2-yl-1H-imidazol-2-yl)benzamide] results in increased expression of LINC01088 mRNA (PMID 27188386)
- [NOG protein co-treated with the compound co-treated with dorsomorphin co-treated with 4-(5-benzo(1,3)dioxol-5-yl-4-pyridin-2-yl-1H-imidazol-2-yl)benzamide] results in decreased expression of LINC01089 mRNA (PMID 27188386)
- [NOG protein co-treated with the compound co-treated with dorsomorphin co-treated with 4-(5-benzo(1,3)dioxol-5-yl-4-pyridin-2-yl-1H-imidazol-2-yl)benzamide] results in increased expression of LINC01128 mRNA (PMID 27188386)
- [NOG protein co-treated with the compound co-treated with dorsomorphin co-treated with 4-(5-benzo(1,3)dioxol-5-yl-4-pyridin-2-yl-1H-imidazol-2-yl)benzamide] results in decreased expression of LINC01138 mRNA (PMID 27188386)
- [NOG protein co-treated with the compound co-treated with dorsomorphin co-treated with 4-(5-benzo(1,3)dioxol-5-yl-4-pyridin-2-yl-1H-imidazol-2-yl)benzamide] results in increased expression of LINC01139 mRNA (PMID 27188386)
- [NOG protein co-treated with the compound co-treated with dorsomorphin co-treated with 4-(5-benzo(1,3)dioxol-5-yl-4-pyridin-2-yl-1H-imidazol-2-yl)benzamide] results in increased expression of LINC01208 mRNA (PMID 27188386)
- [NOG protein co-treated with the compound co-treated with dorsomorphin co-treated with 4-(5-benzo(1,3)dioxol-5-yl-4-pyridin-2-yl-1H-imidazol-2-yl)benzamide] results in increased expression of LINC01549 mRNA (PMID 27188386)
- [NOG protein co-treated with the compound co-treated with dorsomorphin co-treated with 4-(5-benzo(1,3)dioxol-5-yl-4-pyridin-2-yl-1H-imidazol-2-yl)benzamide] results in increased expression of LINC01963 mRNA (PMID 27188386)
- [NOG protein co-treated with the compound co-treated with dorsomorphin co-treated with 4-(5-benzo(1,3)dioxol-5-yl-4-pyridin-2-yl-1H-imidazol-2-yl)benzamide] results in decreased expression of LINC02210 mRNA (PMID 27188386)
- [NOG protein co-treated with the compound co-treated with dorsomorphin co-treated with 4-(5-benzo(1,3)dioxol-5-yl-4-pyridin-2-yl-1H-imidazol-2-yl)benzamide] results in increased expression of LINGO2 mRNA (PMID 27188386)
- [NOG protein co-treated with the compound co-treated with dorsomorphin co-treated with 4-(5-benzo(1,3)dioxol-5-yl-4-pyridin-2-yl-1H-imidazol-2-yl)benzamide] results in increased expression of LIPA mRNA (PMID 27188386)
- [NOG protein co-treated with the compound co-treated with dorsomorphin co-treated with 4-(5-benzo(1,3)dioxol-5-yl-4-pyridin-2-yl-1H-imidazol-2-yl)benzamide] results in increased expression of LITAF mRNA (PMID 27188386)
- [NOG protein co-treated with the compound co-treated with dorsomorphin co-treated with 4-(5-benzo(1,3)dioxol-5-yl-4-pyridin-2-yl-1H-imidazol-2-yl)benzamide] results in decreased expression of LIX1 mRNA (PMID 27188386)
- [NOG protein co-treated with the compound co-treated with dorsomorphin co-treated with 4-(5-benzo(1,3)dioxol-5-yl-4-pyridin-2-yl-1H-imidazol-2-yl)benzamide] results in decreased expression of LLGL2 mRNA (PMID 27188386)
- [NOG protein co-treated with the compound co-treated with dorsomorphin co-treated with 4-(5-benzo(1,3)dioxol-5-yl-4-pyridin-2-yl-1H-imidazol-2-yl)benzamide] results in decreased expression of LMAN1 mRNA (PMID 27188386)
- [NOG protein co-treated with the compound co-treated with dorsomorphin co-treated with 4-(5-benzo(1,3)dioxol-5-yl-4-pyridin-2-yl-1H-imidazol-2-yl)benzamide] results in decreased expression of LMO1 mRNA (PMID 27188386)
- [NOG protein co-treated with the compound co-treated with dorsomorphin co-treated with 4-(5-benzo(1,3)dioxol-5-yl-4-pyridin-2-yl-1H-imidazol-2-yl)benzamide] results in decreased expression of LMO3 mRNA (PMID 27188386)
- [NOG protein co-treated with the compound co-treated with dorsomorphin co-treated with 4-(5-benzo(1,3)dioxol-5-yl-4-pyridin-2-yl-1H-imidazol-2-yl)benzamide] results in increased expression of LMO4 mRNA (PMID 27188386)
- [NOG protein co-treated with the compound co-treated with dorsomorphin co-treated with 4-(5-benzo(1,3)dioxol-5-yl-4-pyridin-2-yl-1H-imidazol-2-yl)benzamide] results in increased expression of LMO7 mRNA (PMID 27188386)
- [NOG protein co-treated with the compound co-treated with dorsomorphin co-treated with 4-(5-benzo(1,3)dioxol-5-yl-4-pyridin-2-yl-1H-imidazol-2-yl)benzamide] results in increased expression of LMOD2 mRNA (PMID 27188386)
- [NOG protein co-treated with the compound co-treated with dorsomorphin co-treated with 4-(5-benzo(1,3)dioxol-5-yl-4-pyridin-2-yl-1H-imidazol-2-yl)benzamide] results in increased expression of LNPEP mRNA (PMID 27188386)
- [NOG protein co-treated with the compound co-treated with dorsomorphin co-treated with 4-(5-benzo(1,3)dioxol-5-yl-4-pyridin-2-yl-1H-imidazol-2-yl)benzamide] results in increased expression of LNX1 mRNA (PMID 27188386)
- [NOG protein co-treated with the compound co-treated with dorsomorphin co-treated with 4-(5-benzo(1,3)dioxol-5-yl-4-pyridin-2-yl-1H-imidazol-2-yl)benzamide] results in decreased expression of LPAR1 mRNA (PMID 27188386)
- [NOG protein co-treated with the compound co-treated with dorsomorphin co-treated with 4-(5-benzo(1,3)dioxol-5-yl-4-pyridin-2-yl-1H-imidazol-2-yl)benzamide] results in decreased expression of LPAR2 mRNA (PMID 27188386)
- [NOG protein co-treated with the compound co-treated with dorsomorphin co-treated with 4-(5-benzo(1,3)dioxol-5-yl-4-pyridin-2-yl-1H-imidazol-2-yl)benzamide] results in increased expression of LPAR3 mRNA (PMID 27188386)
- [NOG protein co-treated with the compound co-treated with dorsomorphin co-treated with 4-(5-benzo(1,3)dioxol-5-yl-4-pyridin-2-yl-1H-imidazol-2-yl)benzamide] results in decreased expression of LPAR4 mRNA (PMID 27188386)
- [NOG protein co-treated with the compound co-treated with dorsomorphin co-treated with 4-(5-benzo(1,3)dioxol-5-yl-4-pyridin-2-yl-1H-imidazol-2-yl)benzamide] results in increased expression of LPAR5 mRNA (PMID 27188386)
- [NOG protein co-treated with the compound co-treated with dorsomorphin co-treated with 4-(5-benzo(1,3)dioxol-5-yl-4-pyridin-2-yl-1H-imidazol-2-yl)benzamide] results in increased expression of LPCAT2 mRNA (PMID 27188386)
- [Hydralazine co-treated with the compound] results in increased expression of LPCAT4 mRNA (PMID 17183730)
- [NOG protein co-treated with the compound co-treated with dorsomorphin co-treated with 4-(5-benzo(1,3)dioxol-5-yl-4-pyridin-2-yl-1H-imidazol-2-yl)benzamide] results in decreased expression of LPCAT4 mRNA (PMID 27188386)
- [Hydralazine co-treated with the compound] results in increased expression of LPGAT1 mRNA (PMID 17183730)
- [NOG protein co-treated with the compound co-treated with dorsomorphin co-treated with 4-(5-benzo(1,3)dioxol-5-yl-4-pyridin-2-yl-1H-imidazol-2-yl)benzamide] results in increased expression of LPGAT1 mRNA (PMID 27188386)
- [Hydralazine co-treated with the compound] results in increased expression of LPIN3 mRNA (PMID 17183730)
- [NOG protein co-treated with the compound co-treated with dorsomorphin co-treated with 4-(5-benzo(1,3)dioxol-5-yl-4-pyridin-2-yl-1H-imidazol-2-yl)benzamide] results in decreased expression of LPL mRNA (PMID 27188386)
- [Hydralazine co-treated with the compound] results in increased expression of LPP mRNA (PMID 17183730)
- [NOG protein co-treated with the compound co-treated with dorsomorphin co-treated with 4-(5-benzo(1,3)dioxol-5-yl-4-pyridin-2-yl-1H-imidazol-2-yl)benzamide] results in increased expression of LPP mRNA (PMID 27188386)
- [NOG protein co-treated with the compound co-treated with dorsomorphin co-treated with 4-(5-benzo(1,3)dioxol-5-yl-4-pyridin-2-yl-1H-imidazol-2-yl)benzamide] results in increased expression of LRCH1 mRNA (PMID 27188386)
- [Hydralazine co-treated with the compound] results in increased expression of LRFN1 mRNA (PMID 17183730)
- [NOG protein co-treated with the compound co-treated with dorsomorphin co-treated with 4-(5-benzo(1,3)dioxol-5-yl-4-pyridin-2-yl-1H-imidazol-2-yl)benzamide] results in increased expression of LRFN1 mRNA (PMID 27188386)
- [NOG protein co-treated with the compound co-treated with dorsomorphin co-treated with 4-(5-benzo(1,3)dioxol-5-yl-4-pyridin-2-yl-1H-imidazol-2-yl)benzamide] results in decreased expression of LRIG1 mRNA (PMID 27188386)
- [NOG protein co-treated with the compound co-treated with dorsomorphin co-treated with 4-(5-benzo(1,3)dioxol-5-yl-4-pyridin-2-yl-1H-imidazol-2-yl)benzamide] results in decreased expression of LRIG3 mRNA (PMID 27188386)
- [Hydralazine co-treated with the compound] results in increased expression of LRP10 mRNA (PMID 17183730)
- [NOG protein co-treated with the compound co-treated with dorsomorphin co-treated with 4-(5-benzo(1,3)dioxol-5-yl-4-pyridin-2-yl-1H-imidazol-2-yl)benzamide] results in increased expression of LRP10 mRNA (PMID 27188386)
- [NOG protein co-treated with the compound co-treated with dorsomorphin co-treated with 4-(5-benzo(1,3)dioxol-5-yl-4-pyridin-2-yl-1H-imidazol-2-yl)benzamide] results in increased expression of LRP11 mRNA (PMID 27188386)
- [NOG protein co-treated with the compound co-treated with dorsomorphin co-treated with 4-(5-benzo(1,3)dioxol-5-yl-4-pyridin-2-yl-1H-imidazol-2-yl)benzamide] results in increased expression of LRP4 mRNA (PMID 27188386)
- [NOG protein co-treated with the compound co-treated with dorsomorphin co-treated with 4-(5-benzo(1,3)dioxol-5-yl-4-pyridin-2-yl-1H-imidazol-2-yl)benzamide] results in decreased expression of LRP8 mRNA (PMID 27188386)
- [NOG protein co-treated with the compound co-treated with dorsomorphin co-treated with 4-(5-benzo(1,3)dioxol-5-yl-4-pyridin-2-yl-1H-imidazol-2-yl)benzamide] results in decreased expression of LRPAP1 mRNA (PMID 27188386)
- [NOG protein co-treated with the compound co-treated with dorsomorphin co-treated with 4-(5-benzo(1,3)dioxol-5-yl-4-pyridin-2-yl-1H-imidazol-2-yl)benzamide] results in increased expression of LRPPRC mRNA (PMID 27188386)
- [NOG protein co-treated with the compound co-treated with dorsomorphin co-treated with 4-(5-benzo(1,3)dioxol-5-yl-4-pyridin-2-yl-1H-imidazol-2-yl)benzamide] results in increased expression of LRRC1 mRNA (PMID 27188386)
- [NOG protein co-treated with the compound co-treated with dorsomorphin co-treated with 4-(5-benzo(1,3)dioxol-5-yl-4-pyridin-2-yl-1H-imidazol-2-yl)benzamide] results in increased expression of LRRC10B mRNA (PMID 27188386)
- [NOG protein co-treated with the compound co-treated with dorsomorphin co-treated with 4-(5-benzo(1,3)dioxol-5-yl-4-pyridin-2-yl-1H-imidazol-2-yl)benzamide] results in increased expression of LRRC17 mRNA (PMID 27188386)
- [NOG protein co-treated with the compound co-treated with dorsomorphin co-treated with 4-(5-benzo(1,3)dioxol-5-yl-4-pyridin-2-yl-1H-imidazol-2-yl)benzamide] results in decreased expression of LRRC34 mRNA (PMID 27188386)
- [NOG protein co-treated with the compound co-treated with dorsomorphin co-treated with 4-(5-benzo(1,3)dioxol-5-yl-4-pyridin-2-yl-1H-imidazol-2-yl)benzamide] results in decreased expression of LRRC37A4P mRNA (PMID 27188386)
- [NOG protein co-treated with the compound co-treated with dorsomorphin co-treated with 4-(5-benzo(1,3)dioxol-5-yl-4-pyridin-2-yl-1H-imidazol-2-yl)benzamide] results in decreased expression of LRRC37BP1 mRNA (PMID 27188386)
- [NOG protein co-treated with the compound co-treated with dorsomorphin co-treated with 4-(5-benzo(1,3)dioxol-5-yl-4-pyridin-2-yl-1H-imidazol-2-yl)benzamide] results in decreased expression of LRRC3B mRNA (PMID 27188386)
- [NOG protein co-treated with the compound co-treated with dorsomorphin co-treated with 4-(5-benzo(1,3)dioxol-5-yl-4-pyridin-2-yl-1H-imidazol-2-yl)benzamide] results in decreased expression of LRRC4 mRNA (PMID 27188386)
- [Hydralazine co-treated with the compound] results in increased expression of LRRC40 mRNA (PMID 17183730)
- [NOG protein co-treated with the compound co-treated with dorsomorphin co-treated with 4-(5-benzo(1,3)dioxol-5-yl-4-pyridin-2-yl-1H-imidazol-2-yl)benzamide] results in increased expression of LRRC4C mRNA (PMID 27188386)
- [NOG protein co-treated with the compound co-treated with dorsomorphin co-treated with 4-(5-benzo(1,3)dioxol-5-yl-4-pyridin-2-yl-1H-imidazol-2-yl)benzamide] results in decreased expression of LRRC55 mRNA (PMID 27188386)
- [NOG protein co-treated with the compound co-treated with dorsomorphin co-treated with 4-(5-benzo(1,3)dioxol-5-yl-4-pyridin-2-yl-1H-imidazol-2-yl)benzamide] results in decreased expression of LRRC8B mRNA (PMID 27188386)
- [Hydralazine co-treated with the compound] results in increased expression of LRRC8E mRNA (PMID 17183730)
- [NOG protein co-treated with the compound co-treated with dorsomorphin co-treated with 4-(5-benzo(1,3)dioxol-5-yl-4-pyridin-2-yl-1H-imidazol-2-yl)benzamide] results in increased expression of LRRFIP1 mRNA (PMID 27188386)
- [NOG protein co-treated with the compound co-treated with dorsomorphin co-treated with 4-(5-benzo(1,3)dioxol-5-yl-4-pyridin-2-yl-1H-imidazol-2-yl)benzamide] results in increased expression of LRRK2 mRNA (PMID 27188386)
- [NOG protein co-treated with the compound co-treated with dorsomorphin co-treated with 4-(5-benzo(1,3)dioxol-5-yl-4-pyridin-2-yl-1H-imidazol-2-yl)benzamide] results in increased expression of LRRN3 mRNA (PMID 27188386)
- [NOG protein co-treated with the compound co-treated with dorsomorphin co-treated with 4-(5-benzo(1,3)dioxol-5-yl-4-pyridin-2-yl-1H-imidazol-2-yl)benzamide] results in increased expression of LRRN4 mRNA (PMID 27188386)
- [NOG protein co-treated with the compound co-treated with dorsomorphin co-treated with 4-(5-benzo(1,3)dioxol-5-yl-4-pyridin-2-yl-1H-imidazol-2-yl)benzamide] results in decreased expression of LSAMP mRNA (PMID 27188386)
- [NOG protein co-treated with the compound co-treated with dorsomorphin co-treated with 4-(5-benzo(1,3)dioxol-5-yl-4-pyridin-2-yl-1H-imidazol-2-yl)benzamide] results in increased expression of LSM11 mRNA (PMID 27188386)
- [NOG protein co-treated with the compound co-treated with dorsomorphin co-treated with 4-(5-benzo(1,3)dioxol-5-yl-4-pyridin-2-yl-1H-imidazol-2-yl)benzamide] results in decreased expression of LSM8 mRNA (PMID 27188386)
- [NOG protein co-treated with the compound co-treated with dorsomorphin co-treated with 4-(5-benzo(1,3)dioxol-5-yl-4-pyridin-2-yl-1H-imidazol-2-yl)benzamide] results in increased expression of LTAP1 mRNA (PMID 27188386)
- [NOG protein co-treated with the compound co-treated with dorsomorphin co-treated with 4-(5-benzo(1,3)dioxol-5-yl-4-pyridin-2-yl-1H-imidazol-2-yl)benzamide] results in increased expression of LTBP1 mRNA (PMID 27188386)
- [NOG protein co-treated with the compound co-treated with dorsomorphin co-treated with 4-(5-benzo(1,3)dioxol-5-yl-4-pyridin-2-yl-1H-imidazol-2-yl)benzamide] results in decreased expression of LUC7L mRNA (PMID 27188386)
- [NOG protein co-treated with the compound co-treated with dorsomorphin co-treated with 4-(5-benzo(1,3)dioxol-5-yl-4-pyridin-2-yl-1H-imidazol-2-yl)benzamide] results in increased expression of LUM mRNA (PMID 27188386)
- [NOG protein co-treated with the compound co-treated with dorsomorphin co-treated with 4-(5-benzo(1,3)dioxol-5-yl-4-pyridin-2-yl-1H-imidazol-2-yl)benzamide] results in decreased expression of LY6S-AS1 mRNA (PMID 27188386)
- [Hydralazine co-treated with the compound] results in increased expression of LY86 mRNA (PMID 17183730)
- [NOG protein co-treated with the compound co-treated with dorsomorphin co-treated with 4-(5-benzo(1,3)dioxol-5-yl-4-pyridin-2-yl-1H-imidazol-2-yl)benzamide] results in increased expression of LYN mRNA (PMID 27188386)
- [NOG protein co-treated with the compound co-treated with dorsomorphin co-treated with 4-(5-benzo(1,3)dioxol-5-yl-4-pyridin-2-yl-1H-imidazol-2-yl)benzamide] results in decreased expression of LYPD1 mRNA (PMID 27188386)
- [NOG protein co-treated with the compound co-treated with dorsomorphin co-treated with 4-(5-benzo(1,3)dioxol-5-yl-4-pyridin-2-yl-1H-imidazol-2-yl)benzamide] results in increased expression of LYPD3 mRNA (PMID 27188386)
- [NOG protein co-treated with the compound co-treated with dorsomorphin co-treated with 4-(5-benzo(1,3)dioxol-5-yl-4-pyridin-2-yl-1H-imidazol-2-yl)benzamide] results in increased expression of LYPD6 mRNA (PMID 27188386)
- [NOG protein co-treated with the compound co-treated with dorsomorphin co-treated with 4-(5-benzo(1,3)dioxol-5-yl-4-pyridin-2-yl-1H-imidazol-2-yl)benzamide] results in increased expression of LYPD6B mRNA (PMID 27188386)
- [NOG protein co-treated with the compound co-treated with dorsomorphin co-treated with 4-(5-benzo(1,3)dioxol-5-yl-4-pyridin-2-yl-1H-imidazol-2-yl)benzamide] results in decreased expression of LYRM9 mRNA (PMID 27188386)
- [NOG protein co-treated with the compound co-treated with dorsomorphin co-treated with 4-(5-benzo(1,3)dioxol-5-yl-4-pyridin-2-yl-1H-imidazol-2-yl)benzamide] results in increased expression of LYSMD2 mRNA (PMID 27188386)
- [NOG protein co-treated with the compound co-treated with dorsomorphin co-treated with 4-(5-benzo(1,3)dioxol-5-yl-4-pyridin-2-yl-1H-imidazol-2-yl)benzamide] results in increased expression of LYST mRNA (PMID 27188386)
- [NOG protein co-treated with the compound co-treated with dorsomorphin co-treated with 4-(5-benzo(1,3)dioxol-5-yl-4-pyridin-2-yl-1H-imidazol-2-yl)benzamide] results in increased expression of LYZL6 mRNA (PMID 27188386)
- [NOG protein co-treated with the compound co-treated with dorsomorphin co-treated with 4-(5-benzo(1,3)dioxol-5-yl-4-pyridin-2-yl-1H-imidazol-2-yl)benzamide] results in increased expression of LZTS1 mRNA (PMID 27188386)
- [NOG protein co-treated with the compound co-treated with dorsomorphin co-treated with 4-(5-benzo(1,3)dioxol-5-yl-4-pyridin-2-yl-1H-imidazol-2-yl)benzamide] results in decreased expression of MAB21L2 mRNA (PMID 27188386)
- [NOG protein co-treated with the compound co-treated with dorsomorphin co-treated with 4-(5-benzo(1,3)dioxol-5-yl-4-pyridin-2-yl-1H-imidazol-2-yl)benzamide] results in increased expression of MACC1 mRNA (PMID 27188386)
- [NOG protein co-treated with the compound co-treated with dorsomorphin co-treated with 4-(5-benzo(1,3)dioxol-5-yl-4-pyridin-2-yl-1H-imidazol-2-yl)benzamide] results in increased expression of MACIR mRNA (PMID 27188386)
- [NOG protein co-treated with the compound co-treated with dorsomorphin co-treated with 4-(5-benzo(1,3)dioxol-5-yl-4-pyridin-2-yl-1H-imidazol-2-yl)benzamide] results in decreased expression of MACROD2 mRNA (PMID 27188386)
- [NOG protein co-treated with the compound co-treated with dorsomorphin co-treated with 4-(5-benzo(1,3)dioxol-5-yl-4-pyridin-2-yl-1H-imidazol-2-yl)benzamide] results in decreased expression of MACROH2A1 mRNA (PMID 27188386)
- [NOG protein co-treated with the compound co-treated with dorsomorphin co-treated with 4-(5-benzo(1,3)dioxol-5-yl-4-pyridin-2-yl-1H-imidazol-2-yl)benzamide] results in decreased expression of MAEL mRNA (PMID 27188386)
- [NOG protein co-treated with the compound co-treated with dorsomorphin co-treated with 4-(5-benzo(1,3)dioxol-5-yl-4-pyridin-2-yl-1H-imidazol-2-yl)benzamide] results in increased expression of MAF mRNA (PMID 27188386)
- [NOG protein co-treated with the compound co-treated with dorsomorphin co-treated with 4-(5-benzo(1,3)dioxol-5-yl-4-pyridin-2-yl-1H-imidazol-2-yl)benzamide] results in increased expression of MAGI2 mRNA (PMID 27188386)
- [NOG protein co-treated with the compound co-treated with dorsomorphin co-treated with 4-(5-benzo(1,3)dioxol-5-yl-4-pyridin-2-yl-1H-imidazol-2-yl)benzamide] results in increased expression of MAGI2-AS3 mRNA (PMID 27188386)
- [NOG protein co-treated with the compound co-treated with dorsomorphin co-treated with 4-(5-benzo(1,3)dioxol-5-yl-4-pyridin-2-yl-1H-imidazol-2-yl)benzamide] results in decreased expression of MAK mRNA (PMID 27188386)
- [NOG protein co-treated with the compound co-treated with dorsomorphin co-treated with 4-(5-benzo(1,3)dioxol-5-yl-4-pyridin-2-yl-1H-imidazol-2-yl)benzamide] results in increased expression of MAL2 mRNA (PMID 27188386)
- [NOG protein co-treated with the compound co-treated with dorsomorphin co-treated with 4-(5-benzo(1,3)dioxol-5-yl-4-pyridin-2-yl-1H-imidazol-2-yl)benzamide] results in decreased expression of MALAT1 mRNA (PMID 27188386)
- [NOG protein co-treated with the compound co-treated with dorsomorphin co-treated with 4-(5-benzo(1,3)dioxol-5-yl-4-pyridin-2-yl-1H-imidazol-2-yl)benzamide] results in increased expression of MALT1 mRNA (PMID 27188386)
- [NOG protein co-treated with the compound co-treated with dorsomorphin co-treated with 4-(5-benzo(1,3)dioxol-5-yl-4-pyridin-2-yl-1H-imidazol-2-yl)benzamide] results in decreased expression of MAMDC2 mRNA (PMID 27188386)
- [NOG protein co-treated with the compound co-treated with dorsomorphin co-treated with 4-(5-benzo(1,3)dioxol-5-yl-4-pyridin-2-yl-1H-imidazol-2-yl)benzamide] results in increased expression of MAN1A1 mRNA (PMID 27188386)
- [NOG protein co-treated with the compound co-treated with dorsomorphin co-treated with 4-(5-benzo(1,3)dioxol-5-yl-4-pyridin-2-yl-1H-imidazol-2-yl)benzamide] results in increased expression of MAN1A2 mRNA (PMID 27188386)
- [NOG protein co-treated with the compound co-treated with dorsomorphin co-treated with 4-(5-benzo(1,3)dioxol-5-yl-4-pyridin-2-yl-1H-imidazol-2-yl)benzamide] results in increased expression of MAN1C1 mRNA (PMID 27188386)
- [NOG protein co-treated with the compound co-treated with dorsomorphin co-treated with 4-(5-benzo(1,3)dioxol-5-yl-4-pyridin-2-yl-1H-imidazol-2-yl)benzamide] results in decreased expression of MAN2A2 mRNA (PMID 27188386)
- [NOG protein co-treated with the compound co-treated with dorsomorphin co-treated with 4-(5-benzo(1,3)dioxol-5-yl-4-pyridin-2-yl-1H-imidazol-2-yl)benzamide] results in increased expression of MANEAL mRNA (PMID 27188386)
- [Hydralazine co-treated with the compound] results in increased expression of MAOA mRNA (PMID 17183730)
- [NOG protein co-treated with the compound co-treated with dorsomorphin co-treated with 4-(5-benzo(1,3)dioxol-5-yl-4-pyridin-2-yl-1H-imidazol-2-yl)benzamide] results in increased expression of MAOA mRNA (PMID 27188386)
- [NOG protein co-treated with the compound co-treated with dorsomorphin co-treated with 4-(5-benzo(1,3)dioxol-5-yl-4-pyridin-2-yl-1H-imidazol-2-yl)benzamide] results in decreased expression of MAOB mRNA (PMID 27188386)
- the compound promotes the reaction [[4-(5-benzo(1,3)dioxol-5-yl-4-pyridin-2-yl-1H-imidazol-2-yl)benzamide co-treated with LDN 193189] results in increased expression of MAP2 mRNA] (PMID 32949729)
- [Hydralazine co-treated with the compound] results in increased expression of MAP2K3 mRNA (PMID 17183730)
- [NOG protein co-treated with the compound co-treated with dorsomorphin co-treated with 4-(5-benzo(1,3)dioxol-5-yl-4-pyridin-2-yl-1H-imidazol-2-yl)benzamide] results in decreased expression of MAP2K5 mRNA (PMID 27188386)
- [NOG protein co-treated with the compound co-treated with dorsomorphin co-treated with 4-(5-benzo(1,3)dioxol-5-yl-4-pyridin-2-yl-1H-imidazol-2-yl)benzamide] results in decreased expression of MAP2K6 mRNA (PMID 27188386)
- [NOG protein co-treated with the compound co-treated with dorsomorphin co-treated with 4-(5-benzo(1,3)dioxol-5-yl-4-pyridin-2-yl-1H-imidazol-2-yl)benzamide] results in decreased expression of MAP3K12 mRNA (PMID 27188386)
- [NOG protein co-treated with the compound co-treated with dorsomorphin co-treated with 4-(5-benzo(1,3)dioxol-5-yl-4-pyridin-2-yl-1H-imidazol-2-yl)benzamide] results in decreased expression of MAP3K2 mRNA (PMID 27188386)
- [NOG protein co-treated with the compound co-treated with dorsomorphin co-treated with 4-(5-benzo(1,3)dioxol-5-yl-4-pyridin-2-yl-1H-imidazol-2-yl)benzamide] results in increased expression of MAP3K20 mRNA (PMID 27188386)
- [NOG protein co-treated with the compound co-treated with dorsomorphin co-treated with 4-(5-benzo(1,3)dioxol-5-yl-4-pyridin-2-yl-1H-imidazol-2-yl)benzamide] results in increased expression of MAP3K21 mRNA (PMID 27188386)
- [NOG protein co-treated with the compound co-treated with dorsomorphin co-treated with 4-(5-benzo(1,3)dioxol-5-yl-4-pyridin-2-yl-1H-imidazol-2-yl)benzamide] results in increased expression of MAP3K4 mRNA (PMID 27188386)
- [NOG protein co-treated with the compound co-treated with dorsomorphin co-treated with 4-(5-benzo(1,3)dioxol-5-yl-4-pyridin-2-yl-1H-imidazol-2-yl)benzamide] results in increased expression of MAP3K5 mRNA (PMID 27188386)
- [NOG protein co-treated with the compound co-treated with dorsomorphin co-treated with 4-(5-benzo(1,3)dioxol-5-yl-4-pyridin-2-yl-1H-imidazol-2-yl)benzamide] results in increased expression of MAP3K8 mRNA (PMID 27188386)
- [NOG protein co-treated with the compound co-treated with dorsomorphin co-treated with 4-(5-benzo(1,3)dioxol-5-yl-4-pyridin-2-yl-1H-imidazol-2-yl)benzamide] results in decreased expression of MAP4 mRNA (PMID 27188386)
- [NOG protein co-treated with the compound co-treated with dorsomorphin co-treated with 4-(5-benzo(1,3)dioxol-5-yl-4-pyridin-2-yl-1H-imidazol-2-yl)benzamide] results in decreased expression of MAP6 mRNA (PMID 27188386)
- [NOG protein co-treated with the compound co-treated with dorsomorphin co-treated with 4-(5-benzo(1,3)dioxol-5-yl-4-pyridin-2-yl-1H-imidazol-2-yl)benzamide] results in increased expression of MAP7D2 mRNA (PMID 27188386)
- [NOG protein co-treated with the compound co-treated with dorsomorphin co-treated with 4-(5-benzo(1,3)dioxol-5-yl-4-pyridin-2-yl-1H-imidazol-2-yl)benzamide] results in increased expression of MAPK13 mRNA (PMID 27188386)
- [NOG protein co-treated with the compound co-treated with dorsomorphin co-treated with 4-(5-benzo(1,3)dioxol-5-yl-4-pyridin-2-yl-1H-imidazol-2-yl)benzamide] results in decreased expression of MAPK8 mRNA (PMID 27188386)
- [NOG protein co-treated with the compound co-treated with dorsomorphin co-treated with 4-(5-benzo(1,3)dioxol-5-yl-4-pyridin-2-yl-1H-imidazol-2-yl)benzamide] results in increased expression of MAPKAP1 mRNA (PMID 27188386)
- [NOG protein co-treated with the compound co-treated with dorsomorphin co-treated with 4-(5-benzo(1,3)dioxol-5-yl-4-pyridin-2-yl-1H-imidazol-2-yl)benzamide] results in increased expression of MAPT mRNA (PMID 27188386)
- [Hydralazine co-treated with the compound] results in increased expression of MARK3 mRNA (PMID 17183730)
- [NOG protein co-treated with the compound co-treated with dorsomorphin co-treated with 4-(5-benzo(1,3)dioxol-5-yl-4-pyridin-2-yl-1H-imidazol-2-yl)benzamide] results in decreased expression of MARVELD1 mRNA (PMID 27188386)
- [NOG protein co-treated with the compound co-treated with dorsomorphin co-treated with 4-(5-benzo(1,3)dioxol-5-yl-4-pyridin-2-yl-1H-imidazol-2-yl)benzamide] results in increased expression of MARVELD3 mRNA (PMID 27188386)
- [Hydralazine co-treated with the compound] results in increased expression of MAS1 mRNA (PMID 17183730)
- [NOG protein co-treated with the compound co-treated with dorsomorphin co-treated with 4-(5-benzo(1,3)dioxol-5-yl-4-pyridin-2-yl-1H-imidazol-2-yl)benzamide] results in increased expression of MAST4 mRNA (PMID 27188386)
- [NOG protein co-treated with the compound co-treated with dorsomorphin co-treated with 4-(5-benzo(1,3)dioxol-5-yl-4-pyridin-2-yl-1H-imidazol-2-yl)benzamide] results in increased expression of MATCAP2 mRNA (PMID 27188386)
- [NOG protein co-treated with the compound co-treated with dorsomorphin co-treated with 4-(5-benzo(1,3)dioxol-5-yl-4-pyridin-2-yl-1H-imidazol-2-yl)benzamide] results in increased expression of MATN3 mRNA (PMID 27188386)
- [NOG protein co-treated with the compound co-treated with dorsomorphin co-treated with 4-(5-benzo(1,3)dioxol-5-yl-4-pyridin-2-yl-1H-imidazol-2-yl)benzamide] results in decreased expression of MAVS mRNA (PMID 27188386)
- [NOG protein co-treated with the compound co-treated with dorsomorphin co-treated with 4-(5-benzo(1,3)dioxol-5-yl-4-pyridin-2-yl-1H-imidazol-2-yl)benzamide] results in increased expression of MAX mRNA (PMID 27188386)
- [NOG protein co-treated with the compound co-treated with dorsomorphin co-treated with 4-(5-benzo(1,3)dioxol-5-yl-4-pyridin-2-yl-1H-imidazol-2-yl)benzamide] results in increased expression of MBD2 mRNA (PMID 27188386)
- [NOG protein co-treated with the compound co-treated with dorsomorphin co-treated with 4-(5-benzo(1,3)dioxol-5-yl-4-pyridin-2-yl-1H-imidazol-2-yl)benzamide] results in decreased expression of MBD5 mRNA (PMID 27188386)
- [Hydralazine co-treated with the compound] results in increased expression of MBD6 mRNA (PMID 17183730)
- [NOG protein co-treated with the compound co-treated with dorsomorphin co-treated with 4-(5-benzo(1,3)dioxol-5-yl-4-pyridin-2-yl-1H-imidazol-2-yl)benzamide] results in increased expression of MBNL1 mRNA (PMID 27188386)
- [NOG protein co-treated with the compound co-treated with dorsomorphin co-treated with 4-(5-benzo(1,3)dioxol-5-yl-4-pyridin-2-yl-1H-imidazol-2-yl)benzamide] results in increased expression of MBNL2 mRNA (PMID 27188386)
- [NOG protein co-treated with the compound co-treated with dorsomorphin co-treated with 4-(5-benzo(1,3)dioxol-5-yl-4-pyridin-2-yl-1H-imidazol-2-yl)benzamide] results in increased expression of MBNL3 mRNA (PMID 27188386)
- [NOG protein co-treated with the compound co-treated with dorsomorphin co-treated with 4-(5-benzo(1,3)dioxol-5-yl-4-pyridin-2-yl-1H-imidazol-2-yl)benzamide] results in increased expression of MBOAT1 mRNA (PMID 27188386)

Compound: Valproic Acid (MeSH D014635)
